# Dicarboxyl acyl-carnitines

SwissLipids class SLM:000508835.
Parent class: Dicarboxylic acids and derivatives
Formula: C9H14NO6R
SMILES: C([C@@H](CC([O-])=O)OC(=O)*C([O-])=O)[N+](C)(C)C
ChEBI: CHEBI:133293
Lipid structures in the class: 2